CellML model, repository ModelEngineering/ExplorerSB: Parathyroid hormone temporal effects on bone formation and resorption

Publication: PMID 10824426

This CellML model runs in OpenCell to recreate the published results. The units have been checked and they are consistent. PTH is pulsed every 6 hours and the model needs to be run for some time before the oscillations stabilise. The CellML model will also run in COR but due to the time unit being hours it is not really suitable for full length simulations.
ABSTRACT: Parathyroid hormone (PTH) paradoxically causes net bone loss (resorption) when administered in a continuous fashion, and net bone formation (deposition) when administered intermittently. Currently no pharmacological formulations are available to promote bone formation, as needed for the treatment of osteoporosis. The paradoxical behavior of PTH confuses endocrinologists, thus, a model bone resorption or deposition dependent on the timing of PTH administration would de-mystify this behavior and provide the basis for logical drug formulation. We developed a mathematical model that accounts for net bone loss with continuous PTH administration and net bone formation with intermittent PTH administration, based on the differential effects of PTH on the osteoblastic and osteoclastic populations of cells. Bone, being a major reservoir of body calcium, is under the hormonal control of PTH. The overall effect of PTH is to raise plasma levels of calcium, partly through bone resorption. Osteoclasts resorb bone and liberate calcium, but they lack receptors for PTH. The preosteoblastic precursors and preosteoblasts possess receptors for PTH, upon which the hormone induces differentiation from the precursor to preosteoblast and from the preosteoblast to the osteoblast. The osteoblasts generate IL-6; IL-6 stimulates preosteoclasts to differentiate into osteoclasts. We developed a mathematical model for the differentiation of osteoblastic and osteoclastic populations in bone, using a delay time of 1 hour for differentiation of preosteoblastic precursors into preosteoblasts and 2 hours for the differentiation of preosteoblasts into osteoblasts. The ratio of the number of osteoblasts to osteoclasts indicates the net effect of PTH on bone resorption and deposition; the timing of events producing the maximum ratio would induce net bone deposition. When PTH is pulsed with a frequency of every hour, the preosteoblastic population rises and decreases in nearly a symmetric pattern, with 3.9 peaks every 24 hours, and 4.0 peaks every 24 hours when PTH is administered every 6 hours. Thus, the preosteoblast and osteoblast frequency depends more on the nearly constant value of the PTH, rather than on the frequency of the PTH pulsations. Increasing the time delay gradually increases the mean value for the number of osteoblasts. The osteoblastic population oscillates for all intermittent administrations of PTH and even when the PTH infusion is constant. The maximum ratio of osteoblasts to osteoclasts occurs when PTH is administered in pulses of every 6 hours. The delay features in the model bear most of the responsibility for the occurrence of these oscillations, because without the delay and in the presence of constant PTH infusions, no oscillations occur. However, with a delay, under constant PTH infusions, the model generates oscillations. The osteoblast oscillations express limit cycle behavior. Phase plane analysis show simple and complex attractors. Subsequent to a disturbance in the number of osteoblasts, the osteoblasts quickly regain their oscillatory behavior and cycle back to the original attractor, typical of limit cycle behavior. Further, because the model was constructed with dissipative and nonlinear features, one would expect ensuing oscillations to show limit cycle behavior. The results from our model, increased bone deposition with intermittent PTH administration and increased bone resorption with constant PTH administration, conforms with experimental observations and with an accepted explanation for osteoporosis.
The original paper reference is cited below:
Parathyroid hormone temporal effects on bone formation and resorption, Martin H. Kroll, 2000, Bulletin of Mathematical Biology, 62, 163-187. PubMed ID: 10824426

Component Y
  values: Y = 10
  d(Y)/dtime = k1 * C1 * P / (K + P) * C - (k2 * C2 * (1 - P / (K + P)) * Y + ky * Y)
Component X
  values: X = 500
  d(X)/dtime = k2 * C2 * (1 - P / (K + P)) * Y - k3 * X
Component P
  values: P = 10
  d(P)/dtime = {10 - k4 * P if time >= 0 and time < 6; -k4 * P if time >= 6 and time < 12; 10 - k4 * P if time >= 12 and time < 18; -k4 * P if time >= 18 and time < 24; 10 - k4 * P if time >= 24 and time < 30; -k4 * P if time >= 30 and time < 36; 10 - k4 * P if time >= 36 and time < 42; -k4 * P if time >= 42 and time < 48; 10 - k4 * P if time >= 48 and time < 54; -k4 * P if time >= 54 and time < 60; 10 - k4 * P if time >= 60 and time < 66; -k4 * P if time >= 66 and time < 72; 10 - k4 * P if time >= 72 and time < 78; -k4 * P if time >= 78 and time < 84; 10 - k4 * P if time >= 84 and time < 90; -k4 * P if time >= 90 and time < 96}
Component Z
  values: Z = 200
  d(Z)/dtime = k5 * C3 * IL6 / (K2 + IL6) - k6 * Z
Component IL6
  values: IL6 = 1.9
  d(IL6)/dtime = 0.1 * X - 10 * IL6
Component model_parameters
  values: C = 50, k1 = 1 first order rate constant, k2 = 1.3 first order rate constant, k3 = 0.05 first order rate constant, k4 = 0.9 first order rate constant, k5 = 5 first order rate constant, k6 = 0.02 first order rate constant, ky = 0.01 first order rate constant, K = 5, K2 = 2, C1 = 1, C2 = 1, C3 = 1